Prkaca (protein kinase, cAMP-dependent, catalytic, alpha)
Gallus gallus, PhosphoSitePlus kinase-substrate dataset

Notation: residue and position, then seven residues on each side, with modifiable residues in lower case

Substrates (1):
- MYLK (myosin light chain kinase): S140 KTPGGRLsVPPVEHR (in vitro, mouse kinase); S149 PPVEHRPsIWGESPP (in vitro, mouse kinase)
